MNXR158744: Acyl Coenzyme A:Cholesterol O-Acyltransferase

Reaction: Cholesterol-Ester-11-Docose + CoA = cholesterol + (11Z)-docosenoyl-CoA(4-)
Not balanced or not checked.
Compounds:
- Cholesterol-Ester-11-Docose (MNXM1092240; biggM:M01457)
- CoA (MNXM727276; chebi:57287), C21H32N7O16P3S, charge -4, SMILES CC(C)(COP(=O)([O-])OP(=O)([O-])OC[C@H]1O[C@@H](N2C=NC3=C2N=CN=C3N)[C@H](O)[C@@H]1OP(=O)([O-])[O-])[C@@H](O)C(=O)NCCC(=O)NCCS
- cholesterol (MNXM726122; chebi:16113), C27H46O, charge 0, SMILES CC(C)CCC[C@@H](C)[C@H]1CC[C@H]2[C@@H]3CC=C4C[C@@H](O)CC[C@]4(C)[C@H]3CC[C@]12C
- (11Z)-docosenoyl-CoA(4-) (MNXM744510; chebi:232625), C43H72N7O17P3S, charge -4, SMILES CCCCCCCCCC/C=C\CCCCCCCCCC(=O)SCCNC(=O)CCNC(=O)[C@H](O)C(C)(C)COP(=O)([O-])OP(=O)([O-])OC[C@H]1O[C@@H](N2C=NC3=C2N=CN=C3N)[C@H](O)[C@@H]1OP(=O)([O-])[O-]

The same reaction in each source database:
- BiGG HMR_3655 (Acyl Coenzyme A:Cholesterol O-Acyltransferase): Coenzyme A + Cholesterol-Ester-11-Docose = Chsterol c + 11Z-Docosenoyl Coenzyme A
